CAP1 (CAP, adenylate cyclase-associated protein 1 (yeast))
Signalling relations curated in SPIKE. Organism: Homo sapiens.

Interacts with: CFL1 (IP) [PMID 16713569]; CAP2 (IP) [PMID 16189514]; SERPINB8 (IP) [PMID 16189514]; HCLS1 (IP) [PMID 16713569]